MNXR205339: reaction in the MetaNetX namespace

Reaction: 17beta-Estradiol-3,4-quinone [side 1] = 17beta-Estradiol-3,4-quinone [side 2]
Mass and charge balanced. Transport between compartments.
Compounds:
- 17beta-Estradiol-3,4-quinone (MNXM150262; chebi:174035), C18H22O3, charge 0, SMILES C[C@]12CC[C@H]3C4=C(CC[C@@H]3[C@H]1CC[C@@H]2O)C(=O)C(=O)C=C4

The same reaction in each source database:
- VMH HMR_2092: 17beta-estradiol-3,4-quinone [cytosol] => 17beta-estradiol-3,4-quinone [endoplasmic reticulum]
- VMH HMR_2093: 17beta-estradiol-3,4-quinone [cytosol] => 17beta-estradiol-3,4-quinone [peroxisome]
